ModelSEED model template for microbial. Each reaction is followed by the functional roles that bring it into a model.

NAD + 2-phospho-ligated-tRNA <=> H2O + Nicotinamide + ADP-ribose 1'',2''-phosphate + tRNAs (rxn17673; gapfilling)
Acyl-Phosphates + D-Hexoses <=> Carboxylates + D-Hexose-Phosphate (rxn17674; gapfilling)
ATP + CPD-1108 <=> ADP + H+ + PHOSPHATIDYL-MYO-INOSITOL-45-BISPHOSPHA (rxn17676; gapfilling)
Protein-3-phospho-L-histidines + Sugar <=> Protein-Histidines + Sugar-Phosphate (rxn17677; gapfilling)
ATP + Protein-Tyrosines <=> ADP + H+ + Protein-tyrosine-phosphates (rxn17679; gapfilling)
ATP + General-Protein-Substrates <=> ADP + General-Phos-Protein-Substrates (rxn17682; gapfilling)
2 ATP + Phosphorylase-b <=> 2 ADP + Phosphorylase-a (rxn17686; gapfilling)
ATP + Pyruvate-dehydrogenases <=> ADP + Phosphorylated-pyruvate-dehydrogenases (rxn17687; gapfilling)
ATP + Protein-Histidines <=> ADP + 2 H+ + Protein-3-phospho-L-histidines (rxn17697; gapfilling)
ATP + Protein-Histidines <=> ADP + 2 H+ + Protein-N-phosphohistidine (rxn17698; gapfilling)
ATP + Protein-Histidines <=> ADP + 2 H+ + Protein-phospho-L-histidines (rxn17699; gapfilling)
Phosphoenolpyruvate + Protein-Histidines <=> Pyruvate + H+ + Protein-3-phospho-L-histidines (rxn17700; gapfilling)
ATP + H+ + 5-PP-InsP5 <=> ADP + 1,5-bisdiphosphoinositol-1D-myo-inositol (2,3,4,6)tetrakisphosphate (rxn17703; gapfilling)
Alpha-D-aldose-1-phosphates + Nucleoside-Triphosphates <=> PPi + NDP-hexose (rxn17706; gapfilling)
GTP + H+ + L-Fucose 1-phosphate <=> PPi + GUANOSINE_DIPHOSPHATE_FUCOSE (rxn17707; conditional)
ADP + Alpha-D-aldose-1-phosphates <=> Phosphate + ADP-Aldoses (rxn17708; gapfilling)
Alpha-D-aldose-1-phosphates + Nucleoside-Diphosphates <=> Phosphate + H+ + NDP-aldose (rxn17709; gapfilling)
2'-(5''-triphosphoribosyl)-3'-dephospho-CoA + APO-CITRATE-LYASE <=> PPi + HOLO-CITRATE-LYASE (rxn17711; gapfilling)
UTP + Sugar-1-Phosphate <=> PPi + UDP-sugar (rxn17712; gapfilling)
UTP + H+ + N-Acetyl-D-galactosamine 1-phosphate <=> PPi + UDP-N-acetyl-D-galactosamine (rxn17713; gapfilling)
L-Inositol + CDPDIACYLGLYCEROL <=> CMP + H+ + L-1-phosphatidyl-inositols (rxn17715; gapfilling)
UDP-N-acetylglucosamine + DOLICHOLP <=> UMP + CPD-190 (rxn17718; conditional)
Glycoprotein D-mannose + UDP-GLUCOSE => H+ + UMP + Glycoprotein 6-(D-glucose-1-phospho)-D-mannose (rxn17721; gapfilling)
Choline + CDPDIACYLGLYCEROL <=> CMP + H+ + Lecithin (rxn17723; gapfilling)
H2O + ATP + Phospho-alpha-glucans <=> Phosphate + AMP + 2 H+ + O-phospho-phospho-alpha-glucans (rxn17728; gapfilling)
Triphosphate + Microsomal-membrane-proteins <=> PPi + Phospho-Microsomal-membrane-proteins (rxn17730; gapfilling)
2 S-Adenosyl-L-methionine + L-Cysteine + Dethiobiotin => L-Alanine + 2 L-Methionine + BIOT + 2 5'-Deoxyadenosine (rxn17731; gapfilling)
3-phosphoadenylylsulfate + ALPHA-D-GLUCOSYL-ETCETERA-ACYLGLYCEROL <=> Adenosine 3-5-bisphosphate + H+ + 6-SULFO-ALPHA-ETCETERA-ACYLGLYCEROL (rxn17733; gapfilling)
2 H+ + Selenophosphate + L-seryl-SEC-tRNAs <=> Phosphate + Charged-SEC-tRNAs (rxn17739; gapfilling)
CO2 + Oxo-glutarate-dehydro-suc-DH-lipoyl => 2-Oxoglutarate + H+ + Oxo-glutarate-dehydrogenase-lipoyl (rxn17746; gapfilling)
(R)-3-Hydroxyacyl-[acyl-carrier protein] <=> H2O + trans-2,3-Dehydroacyl-[acyl-carrier protein] (rxn17757; conditional)
NAD + (S)-3-Hydroxyisobutyric acid <=> NADH + H+ + (S)-Methylmalonate semialdehyde (rxn17758; conditional)
  requires: Enoyl-CoA hydratase (EC 4.2.1.17) OR 3-hydroxyisobutyrate dehydrogenase (EC 1.1.1.31)
H2O + 3-Ketosucrose <=> D-Fructose + 3-dehydro-alpha-D-glucose (rxn17760; gapfilling)
H2O + 3-Prime-Ribonucleoside-Monophosphates <=> Phosphate + Ribonucleosides (rxn17761; gapfilling)
Succinyl-CoA + 3-Oxo acid <=> Succinate + 3-KETOACYL-COA (rxn17769; gapfilling)
Malonyl-acyl-carrierprotein- + Saturated-Fatty-Acyl-ACPs <=> CO2 + ACP + 3-Oxoacyl-[acyl-carrier protein] (rxn17770; gapfilling)
H2O + 1,2-Diacyl-sn-glycerol <=> CPD-504 + Fatty-Acids (rxn17773; gapfilling)
H2O + CPD-504 <=> Glycerol + Fatty-Acids (rxn17774; gapfilling)
H2O + Alkyl-acetyl-glycero-phosphocholines <=> Acetate + H+ + 1-Alkyl-sn-glycero-3-phosphocholines (rxn17775; gapfilling)
H2O + CPD-452 <=> Acetate + D-Glucosaminylphosphatidylinositol (rxn17777; gapfilling)
H2O + Acyl-homoserine-lactones <=> H+ + Acyl-homoserines (rxn17784; gapfilling)
H2O + N-(3-Oxohexanoyl)homoserine lactone => H+ + N-(3-oxohexanoyl)-L-homoserine (rxn17785; gapfilling)
H2O + AI-1 (Vibrio harveyi) => H+ + N-(3-hydroxybutanoyl)-L-homoserine (rxn17786; gapfilling)
H2O + OOHL => H+ + N-(3-oxooctanoyl)-L-homoserine (rxn17787; gapfilling)
H2O + N-(3-oxo-dodecanoyl)-L-homoserine lactone => H+ + N-(3-oxododecanoyl)-L-homoserine (rxn17788; gapfilling)
H2O + N-Butyryl-L-homoserine lactone => H+ + 2 -(Butylamido)-4-hydroxybutanoic acid (rxn17789; gapfilling)
H2O + AI-1-2 (Vibrio fischeri) => H+ + N-(octanoyl)-L-homoserine (rxn17790; gapfilling)
Single-Stranded-DNAs <=> Dinucleotide-Nucleic-Acid + Trinucleotides (rxn17793; gapfilling)
Single-Stranded-DNAs <=> SS-Oligodeoxyribonucleotides (rxn17794; gapfilling)
H2O + Oligonucleotides <=> Nucleoside-Monophosphates (rxn17797; gapfilling)
H2O + RNA-Holder <=> 3-Prime-Ribonucleoside-Monophosphates (rxn17800; gapfilling)
H2O + Polynucleotide-Holder <=> Nucleoside-Monophosphates (rxn17801; gapfilling)
H2O + H+ + Oleoyl-ACPs <=> Oleate + ACP (rxn17803; gapfilling)
H2O + ACYL-COA <=> CoA + Carboxylates (rxn17804; gapfilling)
AP-Site-Created <=> AP site removed from DNA (rxn17815; gapfilling)
ATP + DNA-N <=> ADP + Phosphate + Double-Stranded-DNA-with-terminal-PO4s (rxn17816; gapfilling)
H2O + DNA-N <=> Double-Stranded-DNA-with-terminal-PO4s (rxn17817; gapfilling)
H2O + DNA-N <=> H+ + 3-Hydroxy-Terminated-DNAs + 5-Phospho-terminated-DNAs (rxn17819; gapfilling)
H2O + DNA-Holder <=> 3-Prime-Ribonucleoside-Monophosphates + 3-phosphooligonucleotides (rxn17821; gapfilling)
H2O + ssRNAs <=> Ribonucleoside-Monophosphates (rxn17825; gapfilling)
CPD0-2352 <=> CPD0-2353 + ssRNAs (rxn17834; gapfilling)
H2O + RNA-Holder <=> 3-Prime-Ribonucleoside-Monophosphates + 3-phosphooligonucleotides (rxn17839; gapfilling)
H2O + RNA-Holder <=> 23-Cyclic-Nucleotides (rxn17841; gapfilling)
H2O + RNA-Holder <=> 3-Phosphomonucleotides + 3-phosphooligonucleotides (rxn17842; gapfilling)
H2O + General-Phos-Protein-Substrates <=> Phosphate + General-Protein-Substrates (rxn17849; gapfilling)
H2O + Phosphorylated-pyruvate-dehydrogenases <=> Phosphate + Pyruvate-dehydrogenases (rxn17850; gapfilling)
H2O + 1-PHOSPHATIDYL-1D-MYO-INOSITOL-34-BISPH <=> Phosphate + CPD-177 (rxn17855; gapfilling)
H2O + PHOSPHATIDYLINOSITOL-345-TRIPHOSPHATE <=> Phosphate + PHOSPHATIDYL-MYO-INOSITOL-45-BISPHOSPHA (rxn17856; gapfilling)
H2O + Polynucleotide-Holder <=> 5-Phosphomononucleotides + 5-phosphooligonucleotides (rxn17857; gapfilling)
H2O + Polynucleotide-Holder <=> 3-Prime-Ribonucleoside-Monophosphates + 3-phosphooligonucleotides (rxn17858; gapfilling)
L-1-phosphatidyl-inositols <=> D-myo-Inositol 1,2-cyclic phosphate + 1,2-Diacyl-sn-glycerol (rxn17859; gapfilling)
H2O + PHOSPHATIDYL-MYO-INOSITOL-45-BISPHOSPHA <=> H+ + Ins(1,4,5)P3 + 1,2-Diacyl-sn-glycerol (rxn17860; gapfilling)
H2O + Adenylyl-glutamine-synthases <=> AMP + Glutamine-synthases (rxn17863; gapfilling)
H2O + CPD-189 <=> CMP + H+ + CPD-1119 (rxn17875; gapfilling)
D-Glucosaminylphosphatidylinositol <=> 1,2-Diacyl-sn-glycerol + 6-(alpha-D-Glucosaminyl)-1D-myo-inositol 1,2-cyclic phosphate (rxn17876; gapfilling)
H2O + CPD-166 => H+ + beta-D-Glucose + DOLICHOLP (rxn17877; gapfilling)
H2O + CPD-171 => H+ + DOLICHOLP + MANNOSE (rxn17878; gapfilling)
H2O + CHONDROITIN-4-SULFATE <=> Sulfate + H+ + Chondroitin-N-acetyl-galactosamines (rxn17879; gapfilling)
H2O + Chondroitin-sulfate-GlcA2S <=> Sulfate + H+ + Chondroitin-D-glucuronates (rxn17885; gapfilling)
H2O + Chondroitin-GalNAc-6S <=> Sulfate + H+ + Chondroitin-N-acetyl-galactosamines (rxn17887; gapfilling)
H2O + Starch <=> Maltose + Glucose (rxn17890; gapfilling)
H2O + Brachiose => alpha-D-Glucose + D-Glucose (rxn17891; gapfilling)
H2O + KERATAN-6-SULFATE <=> Oligosaccharides (rxn17895; gapfilling)
H2O + Starch <=> alpha-Maltose (rxn17913; gapfilling)
MALTOOLIGOSYLTREHALOSE <=> TRHL + Maltodextrins (rxn17922; gapfilling)
H2O + Polysaccharides <=> Oligosaccharides (rxn17923; gapfilling)
H2O + iota-Carrageenan <=> iota-neocarratetraose sulfate + iota-neocarrahexaose sulfate (rxn17935; gapfilling)
H2O + Neoagaro-oligosaccharides <=> 3,6-anhydro-alpha-L-galactopyranose + agarobiose + D-Galactose (rxn17938; gapfilling)
H2O + 6-Phosphosucrose => beta-D-Glucose 6-phosphate + beta-D-Fructose (rxn17953; gapfilling)
H2O + Truncated-Limit-Dextrins <=> beta-D-Glucose + CPD0-1027 (rxn17956; gapfilling)
H2O + N-acetyl-a-D-glucosaminyl-glycoproteins <=> N-Acetyl-D-chondrosamine + General-Glycoprotein-Substrates (rxn17966; gapfilling)
H2O + 1-5-L-Arabinooligosaccharides <=> alpha-L-Arabinose (rxn17972; gapfilling)
H2O + kappa-Carrageenan <=> 3,6-anhydro-alpha-D-galactopyranosyl-(1->3)-4-O-sulfo-D-galactose + neocarratetraose 4-O-disulfate (rxn18000; gapfilling)
H2O + Cellodextrins <=> beta-Cellobiose (rxn18004; gapfilling)
ADP-D-ribosyl-nitrogen-reductases <=> ADPribose + Nitrogen-reductases (rxn18020; gapfilling)
H2O + 1-Alkenylglycerophosphocholine <=> Glycerophosphocholine + Aldehydes (rxn18022; gapfilling)
H2O + General-Protein-Substrates <=> Amino-Acids-20 + Peptides (rxn18028; gapfilling)
H2O + TRIPEPTIDES <=> Amino-Acids-20 + DIPEPTIDES (rxn18035; gapfilling)
H2O + DIPEPTIDES <=> 2 Amino-Acids-20 (rxn18040; gapfilling)
H2O + DIPEPTIDES <=> 2 Amino-Acids-20 (rxn18046; gapfilling)
Peptides <=> DIPEPTIDES (rxn18050; gapfilling)
H2O + POLYPEPTIDE <=> Peptides + TRIPEPTIDES (rxn18051; gapfilling)
H2O + General-Protein-Substrates <=> DIPEPTIDES + Peptides (rxn18052; gapfilling)
H2O + POLYPEPTIDE <=> DIPEPTIDES + Peptides (rxn18055; gapfilling)
H2O + 5-OXOPROLYL-PEPTIDE <=> 5-Oxoproline + Peptides (rxn18075; gapfilling)
Factor-Va <=> Peptides (rxn18103; gapfilling)
General-Protein-Substrates <=> Peptides (rxn18134; gapfilling)
H2O + General-Protein-Substrates <=> Peptides (rxn18148; gapfilling)
POLYPEPTIDE <=> Peptides (rxn18149; gapfilling)
H2O + General-Protein-Substrates <=> 2 Peptides (rxn18158; gapfilling)
H2O + CPD-8541 <=> H+ + N-Acetyl-beta-D-glucosaminylamine + Protein-L-Aspartates (rxn18162; gapfilling)
H2O + H+ + Acyl-homoserine-lactones <=> 2-Aminobutan-4-olide + Carboxylates (rxn18175; gapfilling)
H2O + AI-1 (Vibrio harveyi) <=> (R)-3-Hydroxybutanoate + 2-Aminobutan-4-olide (rxn18176; gapfilling)
H2O + AI-1-2 (Vibrio fischeri) <=> 2-Aminobutan-4-olide + octanoate (rxn18177; gapfilling)
Acetylated-histones <=> N6-acetyl-L-lysine + Deacetylated-histones (rxn18178; gapfilling)
2 H2O + H+ + Nitriles <=> NH3 + Carboxylates (rxn18180; gapfilling)
2 H2O + H+ + Aliphatic-Nitriles <=> NH3 + Carboxylates (rxn18181; gapfilling)
H2O + OLIGOSACCHARIDE-DIPHOSPHODOLICHOL <=> 2 H+ + Oligosaccharide phosphate + DOLICHOLP (rxn18186; gapfilling)
H2O + 2,6-Dioxo-6-phenylhexa-3-enoate => H+ + Benzoate + 2-keto-4-pentenoate (rxn18912; gapfilling)
H2O + 2-Hydroxymuconic semialdehyde => Formate + H+ + 2-keto-4-pentenoate (rxn18913; gapfilling)
NADH + H+ + 3-oxo-deoxycholyl-CoA <=> NAD + Deoxycholoyl-CoA (rxn18916; gapfilling)
H2O + Sulfo-Aldehydes => H+ + Sulfite + 2-Hydroxymuconate (rxn18919; gapfilling)
O2 + 2 H+ + ABEE + NADH-P-OR-NOP <=> H2O + CO2 + p-Aminophenol + NAD-P-OR-NOP (rxn18920; gapfilling)
2-Oxoglutarate + L-erythro-4-Hydroxyglutamate <=> L-Glutamate + 4-Hydroxy-2-oxoglutarate (rxn18921; gapfilling)
H+ + (2Z)-5-oxohex-2-enedioate => CO2 + 2-keto-4-pentenoate (rxn18926; gapfilling)
2-dehydro-3-deoxy-L-arabinonate <=> Pyruvate + Glycolaldehyde (rxn18927; gapfilling)
KDO <=> Pyruvate + D-ARABINOSE (rxn18928; gapfilling)
CPD-187 <=> 2 Pyruvate (rxn18929; gapfilling)
H2O + Phosphoenolpyruvate + CPD-841 <=> Phosphate + CPD-624 (rxn18931; gapfilling)
(24R)-hydroxy,(25R)-trihydroxycholestanoyl-CoA <=> H2O + (24E)-3alpha,7alpha,12alpha-trihydroxy-5beta-cholest-24-enoyl-CoA (rxn18932; gapfilling)
2-dehydro-3-deoxy-L-arabinonate => H2O + 2,5-Dioxopentanoate (rxn18934; gapfilling)
Beta-3-hydroxybutyryl-ACPs => H2O + Crotonyl-ACPs (rxn18935; gapfilling)
DNA-containing-abasic-Sites <=> 2 H+ + 3-terminal-unsaturated-sugars + 5-Phosphopolynucleotides (rxn18958; gapfilling)
3-Aminobutanoyl-CoA <=> NH3 + Crotonyl-CoA (rxn18959; gapfilling)
4-Hydroxybenzoate + Farnesylfarnesylgeraniol => PPi + 3-Octaprenyl-4-hydroxybenzoate (rxn18965; gapfilling)
H2O + Ribonucleoside-Monophosphates <=> Phosphate + Ribonucleosides (rxn18968; gapfilling)
Protein-L-serines <=> Protein-D-serines (rxn18976; gapfilling)
Trans-D2-decenoyl-ACPs <=> Cis-delta-3-decenoyl-ACPs (rxn18982; gapfilling)
Maltodextrins <=> MALTOOLIGOSYLTREHALOSE (rxn18987; gapfilling)
5'-Phosphoribosyl-4-carboxy-5-aminoimidazole => H+ + 5-carboxyamino-1-(5-phospho-D-ribosyl)imidazole (rxn18988; gapfilling)
Negatively-super-coiled-DNAs <=> Relaxed-DNAs (rxn18990; gapfilling)
ATP + L-Aspartate + ASX-tRNAs <=> PPi + AMP + H+ + ASPARTYL-ASX-TRNAS (rxn18994; gapfilling)
ATP + L-Glutamate + GLX-tRNAs <=> PPi + AMP + H+ + GLUTAMYL-GLX-TRNAS (rxn18995; gapfilling)
ATP + L-Lysine + PYL-tRNA <=> PPi + AMP + H+ + Lysyl-PYL-tRNAs (rxn18996; gapfilling)
ATP + Carboxylates + General-Protein-Substrates <=> PPi + AMP + Acyl-protein-thioesters (rxn18998; gapfilling)
ATP + Adenosylcobyric acid + 1-Aminopropan-2-ol => ADP + Phosphate + H+ + Adenosyl cobinamide (rxn19001; gapfilling)
ATP + D-Aspartate + GlcNAc-(1->4)-MurNAc(oyl-L-Ala-gamma-D-Glu-L-Lys-D-Ala-D-Ala)-diphosphoundecaprenol => ADP + Phosphate + H+ + N-acetylmuramoyl-L-alanyl-D-glutamyl-N-(beta-D-asparatyl)-L-lysyl-D-alanyl-D-alanine-diphosphoundecaprenyl-N-acetylglucosamine (rxn19002; gapfilling)
ATP + 2 L-Amino-Acids <=> ADP + Phosphate + H+ + L-Aminoacyl-L-Amino-Acids (rxn19005; gapfilling)
ATP + L-Aspartate + Cyanophycin <=> ADP + Phosphate + Cyanophycin-aspartate (rxn19006; gapfilling)
ATP + L-Arginine + Cyanophycin-aspartate <=> ADP + Phosphate + Cyanophycin (rxn19007; gapfilling)
ATP + BIOT + Apo-Propionyl-CoA-CO2-ligases <=> PPi + AMP + H+ + Propionyl-CoA-CO2-ligases (rxn19008; gapfilling)
ATP + BIOT + apo-Transcarboxylases <=> PPi + AMP + holo-Transcarboxylases (rxn19012; gapfilling)
H2O + ATP + L-Glutamine + L-aspartyl-tRNAAsn <=> ADP + Phosphate + L-Glutamate + 2 H+ + Charged-ASN-tRNAs (rxn19013; gapfilling)
H2O + ATP + L-Glutamine + L-glutamyl-tRNAGln <=> ADP + Phosphate + L-Glutamate + H+ + Charged-GLN-tRNAs (rxn19014; gapfilling)
6-Phospho-D-gluconate + NAD-P-OR-NOP <=> CO2 + D-Ribulose5-phosphate + NADH-P-OR-NOP (rxn19016; gapfilling)
9-Fluorenol + 2 NAD-P-OR-NOP <=> 9-Fluorenone + 2 NADH-P-OR-NOP (rxn19019; gapfilling)
CDP-abequose + D-Mannosyl-L-rhamnosyl-D-galactose-1-diphospholipid <=> H+ + CDP + D-abequosyl-D-mannosyl-L-rhamnosyl-D-galactose-1-diphospholipid (rxn19022; gapfilling)
Acetate + Saturated-Fatty-Acyl-CoA <=> Acetyl-CoA + Fatty-Acids (rxn19023; gapfilling)
2-Oxoglutarate + N6-acetyl-L-lysine <=> L-Glutamate + 2-Oxo-6-acetamidocaproate (rxn19024; gapfilling)
NADP + DIOH-ISOVALERATE <=> NADPH + H+ + (S)-2-Acetolactate (rxn19027; conditional)
  requires: Ketol-acid reductoisomerase (EC 1.1.1.86)
Acetone cyanhydrin <=> HCN + Acetone (rxn19028; gapfilling)
H2O + Acetic-Esters <=> Acetate + H+ + Alcohols (rxn19032; gapfilling)
Acetyl-CoA + Corrinoid-Fe-S-proteins <=> CoA + CO + Methylated-corrinoid-Fe-S-Proteins (rxn19033; gapfilling)
CoA + GTP + Carboxylates <=> Phosphate + GDP + H+ + ACYL-COA (rxn19036; gapfilling)
Neu5Ac <=> Pyruvate + N-acetyl-beta-D-mannosamine (rxn19038; gapfilling)
NADP + ACYL-COA <=> NADPH + H+ + D2-ENOYL-COA (rxn19043; gapfilling)
NADPH + H+ + (2E)-docosenoyl-CoA => NADP + Behenoyl-CoA (rxn19044; gapfilling)
NADPH + H+ + (2E)-arachidoenoyl-CoA => NADP + Icosanoyl-CoA (rxn19046; gapfilling)
NADPH + H+ + (2E)-cerotenoyl-CoA => NADP + cerotoyl-CoA (rxn19047; gapfilling)
O2 + ACYL-COA <=> H2O2 + TRANS-D2-ENOYL-COA (rxn19049; gapfilling)
O2 + Octanoyl-CoA => H2O2 + (2E)-Octenoyl-CoA (rxn19050; gapfilling)
ATP + ACP + Long-Chain-Fatty-Acids <=> PPi + AMP + Long-Chain-Acyl-ACPs (rxn19053; gapfilling)
ETF-Oxidized + Saturated-Fatty-Acyl-CoA <=> ETF-Reduced + TRANS-D2-ENOYL-COA (rxn19056; gapfilling)
ATP + CoA + CPD66-39 <=> PPi + AMP + Saturated-Fatty-Acyl-CoA (rxn19057; gapfilling)
ATP + CPD-504 <=> ADP + H+ + ACYL-SN-GLYCEROL-3P (rxn19065; gapfilling)
Acyl-[acyl-carrier protein] + 2-ACYL-GPE <=> ACP + L-1-PHOSPHATIDYL-ETHANOLAMINE (rxn19066; gapfilling)
CTP + CPD-1119 <=> PPi + CPD-189 (rxn19068; gapfilling)
H2O + Acyl-Phosphates <=> Phosphate + Carboxylates (rxn19069; gapfilling)
H2O + Adenosine <=> Adenine + RIBOSE (rxn19072; gapfilling)
AMP + 2 H+ + Sulfite + Acceptor <=> APS + Donor-H2 (rxn19074; gapfilling)
H2O + CPD-557 <=> ADPribose + Protein-L-Arginines (rxn19076; gapfilling)
ADP + Red-Thioredoxin => H2O + dADP + Ox-Thioredoxin (rxn19077; gapfilling)
CoA + 2-amino-4-ketopentanoate <=> Acetyl-CoA + D-Alanine (rxn19080; gapfilling)
L-Alanine + 2-Oxo-carboxylates <=> Pyruvate + L-Amino-Acids (rxn19081; gapfilling)
ATP + L-Alanine + ALA-tRNAs <=> PPi + AMP + H+ + Charged-ALA-tRNAs (rxn19082; gapfilling)
H+ + Charged-ALA-tRNAs + L-1-PHOSPHATIDYL-GLYCEROL <=> 3-O-L-Alanyl-1-O-phosphatidylglycerol + ALA-tRNAs (rxn19084; gapfilling)
NAD + Primary-Alcohols <=> NADH + H+ + Aldehydes (rxn19086; gapfilling)
Alcohols + NAD-P-OR-NOP <=> H+ + Aldehydes + NADH-P-OR-NOP (rxn19088; gapfilling)
NADPH + H+ + 3-Hexenal <=> NADP + 3-Hexenol (rxn19089; gapfilling)
NAD + 3-Hexenol <=> NADH + H+ + 3-Hexenal (rxn19090; gapfilling)
NADPH + H+ + (E)-2-penten-1-al <=> NADP + (E)-2-pentenol (rxn19091; gapfilling)
NADP + Alcohols <=> NADPH + H+ + Aldehydes (rxn19096; gapfilling)
Acetyl-CoA + Alcohols <=> CoA + Acetic-Esters (rxn19097; gapfilling)
O2 + Primary-Alcohols <=> H2O2 + Aldehydes (rxn19098; gapfilling)
O2 + 1-eicosanol => H2O2 + eicosanal (rxn19102; gapfilling)
O2 + 1-tetradecanol => H2O2 + tetradecanal (rxn19106; gapfilling)
3-phosphoadenylylsulfate + Alcohols <=> Adenosine 3-5-bisphosphate + H+ + Organo-Sulfates (rxn19109; gapfilling)
H2O + Aldehydes + NAD-P-OR-NOP <=> H+ + Carboxylates + NADH-P-OR-NOP (rxn19110; gapfilling)
H2O + NAD + 2-trans,6-trans-Farnesal <=> NADH + 2 H+ + Farnesoic acid (rxn19111; gapfilling)
H2O + NAD + hexacosanal <=> NADH + 2 H+ + hexacosanoate (rxn19112; gapfilling)
H2O + NAD + octacosanal <=> NADH + 2 H+ + montanate (rxn19113; gapfilling)
H2O + NAD + triacontanal <=> NADH + 2 H+ + melissate (rxn19114; gapfilling)
H2O + NADP + L-Lactaldehyde <=> NADPH + 2 H+ + L-Lactate (rxn19115; gapfilling)
H2O + NADP + Aldehydes <=> NADPH + H+ + Carboxylates (rxn19116; gapfilling)
H2O + O2 + Aldehydes <=> H2O2 + Carboxylates (rxn19117; gapfilling)
H2O + O2 + Acetaldehyde => H2O2 + Acetate + H+ (rxn19118; gapfilling)
H2O + O2 + Heptanal => H2O2 + H+ + HPA (rxn19119; gapfilling)
H2O + NAD + Aldehydes <=> NADH + H+ + Carboxylates (rxn19121; gapfilling)
NADP + D-glucitol 6-phosphate <=> NADPH + H+ + beta-D-Glucose 6-phosphate (rxn19126; gapfilling)
beta D-Galactose <=> alpha-D-Galactose (rxn19128; conditional)
  requires: Aldose 1-epimerase (EC 5.1.3.3)
Acceptor + Primary-Alcohols <=> Aldehydes + Donor-H2 (rxn19131; gapfilling)
O2 + FMNH2 + Aldehydes <=> H2O + FMN + hn + Carboxylates (rxn19132; gapfilling)
H2O + 1-Alkyl-2-acetyl-sn-glycero-3-phosphates <=> Phosphate + 1-Alkyl-2-acetyl-sn-glycerol (rxn19136; gapfilling)
ATP + 1-Alkyl-sn-glycerol <=> ADP + H+ + 1-Alkyl-sn-glycerol-3-phosphates (rxn19137; gapfilling)
1-ACYL-GLYCERONE-3-PHOSPHATE + Long-chain-alcohols <=> H+ + 1-alkyl-glycerone 3-phosphate + Long-Chain-Carboxylates (rxn19138; gapfilling)
L-Amino-Acids <=> D-Amino-Acids (rxn19158; gapfilling)
H2O + H+ + N-Acylated-Amino-Acids <=> Carboxylates + L-Amino-Acids (rxn19160; gapfilling)
Acetyl-CoA + Deoxystreptamine-Antib <=> CoA + H+ + N3-Acetal-deoxystreptamine-antib (rxn19163; gapfilling)
NAD + 1-Aminopropan-2-ol <=> NADH + H+ + Aminoacetone (rxn19164; gapfilling)
Maltose + Amylotriose <=> beta-D-Glucose + Maltotetraose (rxn19167; gapfilling)
NADP + 2 Vitamin B12r => NADPH + 2 Aquacobalamin (rxn19172; gapfilling)
NAD + 2 Vitamin B12r => NADH + 2 Aquacobalamin (rxn19173; gapfilling)
D-Arabinonate => H2O + 2-Dehydro-3-deoxy-D-pentonate (rxn19174; gapfilling)
L-ARABINOSE <=> L-Ribulose (rxn19175; gapfilling)
O2 + Arachidonate => (6E,8Z,11Z,14Z)-(5s)-5-hydroperoxycosa-6,8,11,14-tetraenoate (rxn19176; gapfilling)
Acetyl-CoA + 2-Arylethylamines <=> CoA + H+ + N-Acetyl-2-Arylethylamines (rxn19179; gapfilling)
ATP + L-Arginine + ARG-tRNAs <=> PPi + AMP + H+ + Charged-ARG-tRNAs (rxn19182; gapfilling)
Charged-ARG-tRNAs + General-Protein-Substrates <=> ARG-tRNAs + Protein-L-Arginines (rxn19183; gapfilling)
NADP + Aryl-Alcohol <=> NADPH + H+ + Aryl-Aldehyde (rxn19185; gapfilling)
NAD + Aryl-Alcohol <=> NADH + H+ + Aryl-Aldehyde (rxn19186; gapfilling)
NADP + PPi + AMP + Aryl-Aldehyde <=> ATP + NADPH + Aromatic-Acid (rxn19188; gapfilling)
H2O + NAD + Aryl-Aldehyde <=> NADH + H+ + Aromatic-Acid (rxn19189; gapfilling)
H2O + O2 + Aryl-Aldehyde <=> H2O2 + Aromatic-Acid (rxn19190; gapfilling)
3-phosphoadenylylsulfate + Aryl-Alcohol <=> Adenosine 3-5-bisphosphate + Aryl-sulfates (rxn19194; gapfilling)
5 H+ + Aryl-Amines + UDP-GLUCOSE <=> UDP + N-D-Glucosylarylamine (rxn19195; gapfilling)
Acetyl-CoA + 5 H+ + Aryl-Amines <=> CoA + N-Acetylarylamine (rxn19196; gapfilling)
3-phosphoadenylylsulfate + All-Amines <=> Adenosine 3-5-bisphosphate + Sulfamates (rxn19197; gapfilling)
H2O + N-Formyl-L-kynurenine => Formate + H+ + Kynurenine (rxn19202; gapfilling)
PPi + L-Ascorbate <=> Phosphate + 2-phospho-L-ascorbate (rxn19205; gapfilling)
L-Ascorbate + Acetylphosphate <=> Acetate + 2-phospho-L-ascorbate (rxn19206; gapfilling)
ATP + L-Ascorbate => ADP + 2-phospho-L-ascorbate (rxn19207; gapfilling)
ATP + L-Asparagine + ASN-tRNAs <=> PPi + AMP + 2 H+ + Charged-ASN-tRNAs (rxn19209; gapfilling)
Glyoxalate + L-Asparagine <=> Glycine + 2-Oxosuccinamate (rxn19210; gapfilling)
ATP + L-Aspartate + ASP-tRNAs <=> PPi + AMP + H+ + Charged-ASP-tRNAs (rxn19211; gapfilling)
3-oxo-delta4-cholyl-CoA => H2O + 3-oxo-delta4,6-cholyl-CoA (rxn19214; gapfilling)
NADH + H+ + 3-oxo-delta4-deoxycholyl-CoA => NAD + 3-oxo-deoxycholyl-CoA (rxn19215; gapfilling)
NADH + H+ + 3-oxo-delta4,6-cholyl-CoA <=> NAD + 3-oxo-delta4-deoxycholyl-CoA (rxn19216; gapfilling)
NADH + H+ + 3-oxo-delta4-cholyl-CoA => NAD + 3-oxo-choloyl-CoA (rxn19220; gapfilling)
ATP + H2CO3 + BCCP-dimers <=> ADP + Phosphate + H+ + Carboxybiotin-BCCP (rxn19235; gapfilling)
ATP + BIOT + BCCP-monomers <=> PPi + AMP + BCCP-biotin-monomers (rxn19236; gapfilling)
O2 + 3-Phenylcatechol => H+ + 2-hydroxy-6-oxo-6-phenyl-2,4-hexadienoate (rxn19238; gapfilling)
CoA + Butanal + NAD-P-OR-NOP <=> H+ + Butyryl-CoA + NADH-P-OR-NOP (rxn19244; gapfilling)
ATP + CoA + Carboxylates <=> PPi + AMP + H+ + ACYL-COA (rxn19245; gapfilling)
Butyryl-CoA + ETF-Oxidized <=> Crotonyl-CoA + ETF-Reduced (rxn19247; gapfilling)
H2O + CO + Acceptor <=> CO2 + Donor-H2 (rxn19251; gapfilling)
NADP + Secondary-Alcohols <=> NADPH + H+ + LONG-CHAIN-KETONE (rxn19252; gapfilling)
2 L-1-PHOSPHATIDYL-GLYCEROL <=> Glycerol + CARDIOLIPIN (rxn19256; gapfilling)
H2O + Acetyl-CoA + tetrahydrosarcinapterin + 2 Oxidized-ferredoxins => CoA + CO2 + 2 H+ + 5-Methyl-H4SPT + 2 Reduced-ferredoxins (rxn19267; gapfilling)
H2O + CDPDIACYLGLYCEROL <=> CMP + 2 H+ + L-PHOSPHATIDATE (rxn19268; gapfilling)
CTP + H+ + L-PHOSPHATIDATE <=> PPi + CDPDIACYLGLYCEROL (rxn19270; gapfilling)
CTP + H+ + dipalmitoyl phosphatidate <=> PPi + CDP-1,2-dipalmitoylglycerol (rxn19272; conditional)
  requires: Phosphatidate cytidylyltransferase (EC 2.7.7.41)
CDP + Red-Thioredoxin => H2O + dCDP + Ox-Thioredoxin (rxn19277; gapfilling)
beta-Cellobiose + Acceptor <=> Cellobiose-1,5-lactone + Donor-H2 (rxn19278; gapfilling)
Phosphate + Cellodextrins <=> Glucose-1-phosphate + 1-4-beta-D-Glucan (rxn19279; gapfilling)
GDP-glucose + CELLULOSE <=> GDP + 1-4-beta-D-Glucan (rxn19280; gapfilling)
H2O + Ceramides <=> Sphingoid + Carboxylates (rxn19281; gapfilling)
H+ + Ceramides + UDP-GLUCOSE <=> UDP + Glucosyl-Ceramides (rxn19284; gapfilling)
ATP + Ceramides <=> ADP + H+ + Ceramide phosphate (rxn19285; gapfilling)
H2O + Sulfatide <=> Sulfate + H+ + A-GALACTOSYLCERAMIDE (rxn19286; gapfilling)
Choline + Acceptor <=> Betaine aldehyde + Donor-H2 (rxn19288; gapfilling)
S-Adenosyl-L-methionine + Protein-Glutamates <=> S-Adenosyl-homocysteine + protein-L-glutamate-O4-methyl-ester (rxn19292; gapfilling)
H2O + Chitobiose <=> Acetate + 2-(acetylamino)-4-O-(2-amino-2-deoxy-beta-D-glucopyranosyl)-2-deoxy-beta-D-glucopyranose (rxn19294; gapfilling)
H2O2 + 2 H+ + Cl- + RH <=> 2 H2O + Chlorides (rxn19300; gapfilling)
3-phosphoadenylylsulfate + Chondroitin-N-acetyl-galactosamines <=> Adenosine 3-5-bisphosphate + H+ + CHONDROITIN-4-SULFATE (rxn19304; gapfilling)
3-phosphoadenylylsulfate + Chondroitin-N-acetyl-galactosamines <=> Adenosine 3-5-bisphosphate + H+ + Chondroitin-GalNAc-6S (rxn19306; gapfilling)
NADP + ACYL-COA <=> NADPH + H+ + CIS-D2-ENOYL-COA (rxn19311; gapfilling)
ATP + Acetate + DEACETYL-CITRATE-LYASE <=> PPi + AMP + CITRATE-LYASE (rxn19313; gapfilling)
6 H2O + CITRATE-LYASE <=> 6 Acetate + DEACETYL-CITRATE-LYASE (rxn19314; gapfilling)
Citrate-Lyase-Citryl-Forms <=> Oxaloacetate + CITRATE-LYASE (rxn19315; gapfilling)
Citrate + CITRATE-LYASE <=> Acetate + Citrate-Lyase-Citryl-Forms (rxn19317; gapfilling)
H2 + coenzyme F420-2 <=> Reduced coenzyme F420 (rxn19324; gapfilling)
NAD + 4-carboxybenzyl alcohol <=> NADH + H+ + 4-carboxybenzaldehyde (rxn19325; gapfilling)
O2 + 2 H+ + Corticosterone + Reduced-ferredoxins => H2O + 18-Hydroxycorticosterone + Oxidized-ferredoxins (rxn19326; gapfilling)
gamma-butyrobetaine + Acceptor <=> 4-(Trimethylammonio)but-2-enoate + Donor-H2 (rxn19328; gapfilling)
H2O + crotonobetainyl-CoA => CoA + H+ + 4-(Trimethylammonio)but-2-enoate (rxn19330; gapfilling)
Cyclohexanone + Acceptor <=> Cyclohex-2-enone + Donor-H2 (rxn19334; gapfilling)
H2O + Cyclodextrins <=> Maltodextrins (rxn19335; gapfilling)
H2O + NAD + 4-carboxybenzaldehyde <=> NADH + 2 H+ + Terephthalate (rxn19342; gapfilling)
L-Cysteine + O-Phospho-L-homoserine <=> Phosphate + L-Cystathionine (rxn19343; conditional)
Acetyl-CoA + L-Serine + H2S => CoA + Acetate + L-Cysteine (rxn19345; gapfilling)
H2O + L-Cystathionine <=> L-Cysteine + L-Homoserine (rxn19346; gapfilling)
ATP + L-Cysteine + CYS-tRNAs <=> PPi + AMP + H+ + Charged-CYS-tRNAs (rxn19348; gapfilling)
H2O + S-Substituted-L-Cysteines <=> NH3 + Pyruvate + Thiols (rxn19349; gapfilling)
H2O + Cystine <=> NH3 + Pyruvate + Thiocysteine (rxn19350; gapfilling)
NAD + 2 L-Cysteine <=> NADH + H+ + Cystine (rxn19351; gapfilling)
Acceptor + Cytochromes-B-Reduced <=> Cytochromes-B + Donor-H2 (rxn19352; gapfilling)
Cytochromes-B-Reduced <=> Reduced-Cytochromes-o (rxn19353; gapfilling)
O2 + 2 H+ + Cytochromes-D-Reduced <=> H2O + Cytochromes-D (rxn19354; gapfilling)
Cytochromes-B-Reduced + Cytochromes-D <=> Cytochromes-B + Cytochromes-D-Reduced (rxn19355; gapfilling)
NADH + 2 FERRICYTOCHROME-B5 <=> NAD + H+ + 2 FERROCYTOCHROME-B5 (rxn19356; gapfilling)
H2O2 + 2 H+ + 2 Cytochromes-C-Reduced => 2 H2O + 2 Cytochromes-C-Oxidized (rxn19360; gapfilling)
2 H2 + Cytochromes-c3-Oxidized <=> 4 H+ + Cytochromes-c3-Reduced (rxn19361; gapfilling)
N6-Alkylaminopurine + UDP-GLUCOSE <=> UDP + H+ + N6-Alkylaminopurine-glucoside (rxn19362; gapfilling)
D-Lactate + Acceptor <=> Pyruvate + Donor-H2 (rxn19363; gapfilling)
Acetyl-CoA + D-Amino-Acids <=> CoA + H+ + N-Acetyl-D-amino acid (rxn19364; gapfilling)
H2O + O2 + D-Amino-Acids <=> NH3 + H2O2 + 2-Oxo-carboxylates (rxn19365; gapfilling)
ATP + D-ARABINOSE => ADP + H+ + D-Arabinose5-phosphate (rxn19366; gapfilling)
NAD + D-ARABINOSE <=> NADH + H+ + D-Arabinono-1,4-lactone (rxn19367; gapfilling)
D-Glutamate + D-Glutamine => NH3 + gamma-glutamyl-D-glutamate (rxn19370; gapfilling)
D-Lactate + 2 Cytochromes-C-Oxidized <=> Pyruvate + 2 H+ + 2 Cytochromes-C-Reduced (rxn19372; gapfilling)
Sorbitol + Acceptor <=> L-Sorbose + Donor-H2 (rxn19380; gapfilling)
H2O + Acceptor + D-Amino-Acids <=> NH3 + H+ + 2-Oxo-carboxylates + Donor-H2 (rxn19383; gapfilling)
H2O + D-Alanine + ETR-Quinones <=> NH3 + Pyruvate + ETR-Quinols (rxn19385; gapfilling)
D-ribulose-1-P <=> Glycerone-phosphate + Glycolaldehyde (rxn19443; gapfilling)
D-ARABINOSE <=> D-Ribulose (rxn19444; gapfilling)
ATP + D-Ribulose => ADP + H+ + D-ribulose-1-P (rxn19445; gapfilling)
dATP + Depurinated-DNA <=> Deoxyribose triphosphate + DNA-N (rxn19446; gapfilling)
cis-1,2-Dichloroethene + Donor-H2 <=> H+ + Cl- + Chloroethylene + Acceptor (rxn19450; gapfilling)
2-Dehydro-D-gluconate + Acceptor <=> 2,5-diketo-D-gluconate + Donor-H2 (rxn19452; gapfilling)
Deoxycytidine + Nucleoside-Triphosphates <=> H+ + dCMP + Nucleoside-Diphosphates (rxn19454; gapfilling)
Phosphate + Deoxyguanosine <=> Guanine + DEOXY-RIBOSE-1P (rxn19455; gapfilling)
O2 + CPD-9973 + Donor-H2 <=> H2O + Acceptor + EIF5A-HYPUSINE (rxn19456; gapfilling)
Phosphate + Deoxyinosine <=> HYXN + DEOXY-RIBOSE-1P (rxn19457; gapfilling)
ATP + H+ + Deoxy-Ribonucleoside-Monophosphates <=> ADP + Deoxy-Ribonucleoside-Diphosphates (rxn19458; gapfilling)
DEOXY-RIBOSE-5P <=> Acetaldehyde + Glyceraldehyde3-phosphate (rxn19461; gapfilling)
H2O + Iso-Cit <=> Phosphate + isocitrate-dehydrogenase (rxn19463; gapfilling)
1,2-Diacyl-sn-glycerol + ACYL-COA <=> CoA + Triacylglycerols (rxn19468; gapfilling)
ATP + 1,2-Diacyl-sn-glycerol <=> ADP + H+ + L-PHOSPHATIDATE (rxn19470; gapfilling)
Acetyl-CoA + Aliphatic-Alpha-Omega-Diamines <=> CoA + H+ + Aliphatic-N-Acetyl-Diamines (rxn19472; gapfilling)
2-Oxoglutarate + Aliphatic-Alpha-Omega-Diamines <=> L-Glutamate + Aliphatic-Omega-Amino-Aldehydes (rxn19473; gapfilling)
H2O + trans-2-Chlorodienelactone => H+ + 2-Chloromaleylacetate (rxn19477; gapfilling)
Acetyl-CoA + 13-[O(2')-beta-D-glucopyranosyl-beta-D-glucopyranosyloxy]docosanoate O(6'')-acetate => CoA + 13-[O(2')-beta-D-glucopyranosyl-beta-D-glucopyranosyloxy]docosanoate O(6'),O(6'')-diacetate (rxn19482; gapfilling)
H2O + 13-[O(2')-beta-D-glucopyranosyl-beta-D-glucopyranosyloxy]docosanoate O(6'),O(6'')-diacetate => Acetate + H+ + 13-[O(2')-beta-D-glucopyranosyl-beta-D-glucopyranosyloxy]docosanoate O(6'')-acetate (rxn19484; gapfilling)
S-Dihydroorotate + ETR-Quinones <=> Orotate + ETR-Quinols (rxn19489; gapfilling)
DIOH-ISOVALERATE => H2O + 3-Methyl-2-oxobutanoate (rxn19544; conditional)
  requires: Dihydroxy-acid dehydratase (EC 4.2.1.9)
DMSO + Menaquinols <=> H2O + Methyl sulfide + Menaquinones (rxn19546; gapfilling)
H2O + Dimethylglycine + ETF-Oxidized <=> Formaldehyde + Sarcosine + ETF-Reduced (rxn19567; gapfilling)
ATP + NH3 + DIPHTINE <=> ADP + Phosphate + H+ + DIPHTHAMIDE (rxn19570; gapfilling)
H2O + N6-O-disulfo-D-glucosamine => Sulfate + H+ + N-sulfo-D-glucosamine (rxn19571; gapfilling)
D-Lactate + ETR-Quinones <=> Pyruvate + ETR-Quinols (rxn19575; gapfilling)
H+ + 1-4-Dihydroxy-2-naphthoate + Farnesylfarnesylgeraniol => CO2 + PPi + 2-Demethylmenaquinol 8 (rxn19630; gapfilling)
Deoxy-Ribonucleoside-Triphosphates <=> PPi (rxn19632; gapfilling)
NAD + DNA-N <=> AMP + Nicotinamide ribonucleotide (rxn19635; gapfilling)
CTP + DOLICHOL => H+ + CDP + DOLICHOLP (rxn19636; gapfilling)
H2O + DOLICHOLP <=> Phosphate + DOLICHOL (rxn19639; gapfilling)
dTDP-4-oxo-6-deoxy-D-glucose <=> dTDP-4-oxo-L-rhamnose (rxn19641; gapfilling)
NADP + dTDP-rhamnose <=> NADPH + H+ + dTDP-4-oxo-L-rhamnose (rxn19642; gapfilling)
NADH + H+ + dTDP-4-oxo-6-deoxy-D-glucose <=> NAD + dTDP-rhamnose (rxn19644; gapfilling)
NAD + Saturated-Fatty-Acyl-ACPs <=> NADH + H+ + trans-2,3-Dehydroacyl-[acyl-carrier protein] (rxn19651; gapfilling)
NADP + Saturated-Fatty-Acyl-ACPs <=> NADPH + H+ + trans-2,3-Dehydroacyl-[acyl-carrier protein] (rxn19653; gapfilling)
L-3-HYDROXYACYL-COA <=> H2O + TRANS-D2-ENOYL-COA (rxn19657; gapfilling)
6 ATP + 3 L-Serine + 3 2,3-Dihydroxybenzoate <=> 6 PPi + 6 AMP + 3 H+ + Enterobactin (rxn19672; gapfilling)
NADH + H+ + ETF-Oxidized <=> NAD + ETF-Reduced (rxn19680; gapfilling)
CDPethanolamine + 1,2-Diacyl-sn-glycerol <=> CMP + H+ + L-1-PHOSPHATIDYL-ETHANOLAMINE (rxn19681; gapfilling)
O2 + L-Ascorbate + H+ + 1-Aminocyclopropane-1-carboxylate <=> 2 H2O + CO2 + HCN + Dehydroascorbate + Ethylene (rxn19682; gapfilling)
FeS-Proteins + Red-FADH2-Flavoproteins <=> 2 H+ + FeS-Proteins-Reduced + Ox-FAD-Flavoproteins (rxn19687; gapfilling)
NADH-P-OR-NOP + Ox-FAD-Flavoproteins <=> H+ + NAD-P-OR-NOP + Red-FADH2-Flavoproteins (rxn19688; gapfilling)
S-Adenosyl-L-methionine + Fatty-Acids <=> S-Adenosyl-homocysteine + Fatty-Acid-Methyl-Esters (rxn19692; gapfilling)
2 NADPH + Acetyl-CoA + 2 H+ + Malonyl-CoA <=> 2 NADP + 2 CoA + CO2 + Long-Chain-Fatty-Acids (rxn19693; gapfilling)
2 NADH + 2 NADPH + Acetyl-CoA + 4 H+ + Malonyl-CoA <=> 2 NAD + 2 NADP + CoA + CO2 + Fatty-Acyl-CoA (rxn19694; gapfilling)
NADPH + H+ + GDP-4-keto-6-L-deoxygalactose <=> NADP + GUANOSINE_DIPHOSPHATE_FUCOSE (rxn19696; gapfilling)
Oxidized-nitrogenase-reductases + 8 Reduced-ferredoxins <=> 8 Oxidized-ferredoxins + Reduced-nitrogenase-reductases (rxn19697; gapfilling)
16 ATP + Oxidized-nitrogen-reductases + Reduced-nitrogenase-reductases <=> 16 ADP + 16 Phosphate + Oxidized-nitrogenase-reductases + Reduced-nitrogen-reductases (rxn19699; gapfilling)

These steps belong to the pathway Other reactions. (part 19 of 37)